Protein lipoylation via endogenous pathway in Buchnera aphidicola subsp. Schizaphis graminum (strain Sg)

Class: Protein modification

Sub-pathway: protein N(6)-(lipoyl)lysine from octanoyl-[acyl-carrier-protein]
Step 1 of 2: Octanoyltransferase, gene lipB (BUsg_258), UniProt Q8K9Q3, EC 2.3.1.181
  octanoyl-[ACP] + L-lysyl-[protein] = N(6)-octanoyl-L-lysyl-[protein] + holo-[ACP] + H(+) [RHEA:17665]
  Location: Cytoplasm
  Function: Catalyzes the transfer of endogenously produced octanoic acid from octanoyl-acyl-carrier-protein onto the lipoyl domains of lipoate-dependent enzymes. Lipoyl-ACP can also act as a substrate although octanoyl-ACP is likely to be the physiological substrate.
  Evidence for the pathway: by sequence model
Step 2 of 2: Lipoyl synthase, gene lipA (BUsg_259), UniProt Q8K9Q2, EC 2.8.1.8
  [[Fe-S] cluster scaffold protein carrying a second [4Fe-4S](2+) cluster] + N(6)-octanoyl-L-lysyl-[protein] + 2 oxidized [2Fe-2S]-[ferredoxin] + 2 S-adenosyl-L-methionine + 4 H(+) = [[Fe-S] cluster scaffold protein] + N(6)-[(R)-dihydrolipoyl]-L-lysyl-[protein] + 4 Fe(3+) + 2 hydrogen sulfide + 2 5'-deoxyadenosine + 2 L-methionine + 2 reduced [2Fe-2S]-[ferredoxin] [RHEA:16585]
  Cofactors: [4Fe-4S] cluster
  Location: Cytoplasm
  Evidence for the pathway: by sequence model
